Organism: Bacillus subtilis 168
Source: SubtiWiki functional category

Genes and their functions:
- abf2 (BSU_28510): arabinan degradation
   product: alpha-L-arabinofuranosidase
   EC: 3.2.1.55
   reaction: Hydrolysis of terminal non-reducing alpha-L-arabinofuranoside residues in alpha-L-arabinosides (according to UniProt)
- abfA (BSU_28720): arabinan degradation
   product: alpha-L-arabinofuranosidase
   EC: 3.2.1.55
   reaction: Hydrolysis of terminal non-reducing alpha-L-arabinofuranoside residues in alpha-L-arabinosides (according to UniProt)
   localization: forms hexamers [PMID 23797805]
- abn2 (BSU_39330): arabinan degradation
   product: endo-1,5-alpha-L-arabinosidase
   reaction: Endohydrolysis of (1->5)-alpha-arabinofuranosidic linkages in (1->5)-arabinans (according to UniProt)
   cofactors: Ca2+ [PMID 24549757]
   kinetics: With linear-alpha-1,5-l-arabinan as the preferred substrate, the enzyme exhibited an apparent K(m) of 2.0 mg ml(-1) and V(max) of 0.25 mmol min(-1) mg(-1) at pH 7.0 and 50C. [PMID 18408032]
   localization: extracellular (signal peptide) [PMID 18957862, 18408032]
- abnA (BSU_28810): arabinan degradation
   product: endo-1,5-alpha-L-arabinosidase
   EC: 3.2.1.99
   reaction: Endohydrolysis of (1->5)-alpha-arabinofuranosidic linkages in (1->5)-arabinans (according to UniProt)
   localization: extracellular (signal peptide) [PMID 18957862]
- araA (BSU_28800): arabinose utilization
   product: L-arabinose isomerase
   EC: 5.3.1.4
   reaction: L-arabinose => L-ribulose (according to UniProt)
   kinetics: k (cat) of 14,504 min(-1) and k (cat)/K (m) of 121 min(-1) mM(-1) for L-arabinose [PMID 19727704]
- araB (BSU_28790): arabinose utilization
   product: L-ribulokinase
   EC: 2.7.1.16
   reaction: ATP + L(or D)-ribulose => ADP + L(or D)-ribulose 5-phosphate + H+ (according to UniProt)
- araD (BSU_28780): arabinose utilization
   product: L-ribulose-phosphate 4-epimerase
   EC: 5.1.3.4
   reaction: L-ribulose 5-phosphate => D-xylulose 5-phosphate (according to UniProt)
- araE (BSU_33960): uptake of arabinose, galactose and xylose
   product: L-arabinose permease
   reaction: transports arabinose, and also xylose and galactose [PMID 9620981]
   localization: cell membrane (according to Swiss-Prot)
- araN (BSU_28750): uptake of α-1,5-arabinooligosaccharides
   product: α-1,5-arabinooligosaccharide ABC transporter (sugar-binding protein)
   localization: cell membrane (via araP-araQ) [PMID 10092453]
- araP (BSU_28740): uptake of -1,5-arabinooligosaccharides
   product: -1,5-arabinooligosaccharide ABC transporter (integral membrane protein)
   localization: cell membrane [PMID 10092453]
- araQ (BSU_28730): uptake of -1,5-arabinooligosaccharides
   product: -1,5-arabinooligosaccharide ABC transporter (integral membrane protein)
   localization: cell membrane [PMID 10092453]
- araR (BSU_33970): regulation of arabinose utilization
   product: transcriptional repressor (GntR family, LacI family)
   localization: cytoplasm (according to Swiss-Prot)

The category is: Utilization of arabinan/ arabinose/ arabitol

Parent categories: Metabolism > Carbon metabolism > Utilization of specific carbon sources
